One subsystem of iCstr1115FB23 (BioModels MODEL2304270002), a genome-scale metabolic model of Corynebacterium striatum: 19 reactions and 21 genes.

1. 3-deoxy-D-arabino-heptulosonate 7-phosphate synthetase, EC 2.5.1.54
   D-Erythrose 4-phosphate + H2O + Phosphoenolpyruvate -> 2-Dehydro-3-deoxy-D-arabino-heptonate 7-phosphate + Phosphate  (default)
   Genes: I6I72_RS11580

2. 3-dehydroquinate synthase, EC 4.2.3.4
   2-Dehydro-3-deoxy-D-arabino-heptonate 7-phosphate -> 3-Dehydroquinate + Phosphate  (default)
   Genes: aroB

3. 3-dehydroquinate dehydratase, irreversible, EC 4.2.1.10
   3-Dehydroquinate -> 3-Dehydroshikimate + H2O  (default)
   Genes: clpB or aroQ

4. Shikimate dehydrogenase, EC 1.1.1.25, 1.1.1.282
   3-Dehydroshikimate + H+ + NADPH <-> NADP+ + Shikimate  (default)
   Genes: I6I72_RS13235

5. Shikimate kinase, EC 2.7.1.71
   ATP + Shikimate -> ADP + H+ + Shikimate 5-phosphate  (default)
   Genes: I6I72_RS13250

6. 3-phosphoshikimate 1-carboxyvinyltransferase, EC 2.5.1.19
   Phosphoenolpyruvate + Shikimate 5-phosphate <-> 5-O-(1-Carboxyvinyl)-3-phosphoshikimate + Phosphate  (default)
   Genes: aroA

7. Chorismate synthase, EC 4.2.3.5
   5-O-(1-Carboxyvinyl)-3-phosphoshikimate -> Chorismate + Phosphate  (default)
   Genes: aroC

8. Anthranilate synthase, EC 4.1.3.27
   Chorismate + L-Glutamine -> Anthranilate + L-Glutamate + H+ + Pyruvate  (default)
   Genes: I6I72_RS07415 or (trpD and I6I72_RS07420) or (I6I72_RS07415 and I6I72_RS07420)

9. Anthranilate phosphoribosyltransferase, EC 2.4.2.18
   Anthranilate + 5-Phospho-alpha-D-ribose 1-diphosphate -> Diphosphate + N-(5-Phospho-D-ribosyl)anthranilate  (default)
   Genes: trpD or I6I72_RS07415

10. Phosphoribosylanthranilate isomerase (irreversible), EC 5.3.1.24
   N-(5-Phospho-D-ribosyl)anthranilate -> 1-(2-Carboxyphenylamino)-1-deoxy-D-ribulose 5-phosphate  (default)
   Genes: trpCF or priA

11. Indole-3-glycerol-phosphate synthase, EC 4.1.1.48
   1-(2-Carboxyphenylamino)-1-deoxy-D-ribulose 5-phosphate + H+ -> C'-(3-Indolyl)-glycerol 3-phosphate + CO2 + H2O  (default)
   Genes: trpCF or I6I72_RS07415 or I6I72_RS11915

12. Tryptophan synthase (indoleglycerol phosphate), EC 4.2.1.20
   C'-(3-Indolyl)-glycerol 3-phosphate + L-Serine -> Glyceraldehyde 3-phosphate + H2O + L-Tryptophan  (default)
   Genes: trpB or (trpA and trpB)

13. Tryptophan synthase (indoleglycerol phosphate), EC 4.1.2.8, 4.2.1.20
   C'-(3-Indolyl)-glycerol 3-phosphate -> Glyceraldehyde 3-phosphate + Indole  (default)
   Genes: trpB or (trpA and trpB)

14. Tryptophan synthase (indole), EC 4.2.1.122, 4.2.1.20
   Indole + L-Serine -> H2O + L-Tryptophan  (default)
   Genes: trpB or (trpA and trpB)

15. Phenylalanine transaminase, EC 2.6.1.1, 2.6.1.5, 2.6.1.57, 2.6.1.9
   2-Oxoglutarate + L-Phenylalanine <-> L-Glutamate + Phenylpyruvate  (default)
   Genes: I6I72_RS08750 or pdxR

16. Tyrosine transaminase, EC 2.6.1.1, 2.6.1.5, 2.6.1.57, 2.6.1.9
   2-Oxoglutarate + L-Tyrosine <-> 3-(4-Hydroxyphenyl)pyruvate + L-Glutamate  (default)
   Genes: I6I72_RS08750 or pdxR

17. Chorismate mutase, EC 5.4.99.5
   Chorismate -> Prephenate  (default)
   Genes: I6I72_RS02830

18. Prephenate dehydrogenase, EC 1.3.1.12
   NAD+ + Prephenate -> 3-(4-Hydroxyphenyl)pyruvate + CO2 + NADH  (default)
   Genes: I6I72_RS06395

19. Prephenate dehydratase, EC 4.2.1.51, 4.2.1.91
   H+ + Prephenate -> CO2 + H2O + Phenylpyruvate  (default)
   Genes: pheA

Subsystem: Phenylalanine, tyrosine and tryptophan biosynthesis